Candidate Homo sapiens genes, from OCR of the figure and alias matching: SLC3A2, SLC7A11, GSS, GSR, PRX, GCLM, TXN

Caption: NRF2-mediated pathway of glutathione synthesis. The expression of antioxidant proteins (blue) can be induced by the Keap1-NRF2 pathway. Cystine introduced into the cytoplasm via xCT (SLC7A11) is converted to cysteine by cystine reductase (CR). Glutamine is converted to glutamate by glutaminase 1 (GLS1). Glutamate and cysteine bind and are transformed to γ-glutamyl-cysteine by glutamate-cysteine ligase (GCL). Glutathione synthetase (GSS) induces glutathione (GSH) synthesis via inducing a covalent bond between γ-glutamyl-cysteine and glycine. Glutathione peroxidase (GPX) oxidizes GSH to GSSG with H2O2 reduction to H2O. GSSG can then be reduced by glutathione reductase (GSR). In addition to the GSH system, the thioredoxin (TRX) system (thioredoxin reductase (TXNRD), thioredoxin (TXN), and peroxiredoxin (PRX)) also comprises NRF2-mediated antioxidant proteins.
Paper: mTOR-Mediated Antioxidant Activation in Solid Tumor Radioresistance. Yunseo Woo, et al. J Oncol. 2019;2019:5956867. PMC6942807, Figure 2
Pathway figure: NRF2-mediated pathway of glutathione synthesis
